# Linaclotide acetate (USAN)
KEGG drug D06612

Properties
- Formula: C59H79N15O21S6. C2H4O2
- Exact mass: 1585.4111
- Mol weight: 1586.80

Efficacy
- Peristaltic accelerator, Enterotoxin receptor agonist

Targets
- GUCY2C

Class
- Gastrointestinal agent
- DG01770  Laxative

Classification
- Anatomical Therapeutic Chemical (ATC) classification > A ALIMENTARY TRACT AND METABOLISM > A06 DRUGS FOR CONSTIPATION > A06A DRUGS FOR CONSTIPATION > A06AX Other drugs for constipation > A06AX04 Linaclotide
- Drug groups > Gastrointestinal agent > DG01770  Laxative > DG00079  Linaclotide
- Target-based classification of drugs > Enzymes > Lyases (EC4) > Phosphorus-oxygen lyases > GUCY2C

Comment
- Treatment of gastrointestinal disorders including irritable bowel syndrome with constipation (IBS-C) and chronic constipation (CC)
- ATC code: A06AX04
- Chemical structure group: DG00079
- Product (DG00079): D09355<JP/US>

Cross-references
- CAS: 851199-60-5
- PubChem: 47208263
- LigandBox: D06612
